# acyl-CoA thioesterase (Peroxisomal acyl-coenzyme A thioester hydrolase 1, TES1, UniProt P41903)

Organism: Saccharomyces cerevisiae S288C
EC: 3.1.2.2

## Function
Acyl-CoA thioesterases are a group of enzymes that catalyze the hydrolysis of acyl-CoAs to the free fatty acid and coenzyme A (CoASH), providing the potential to regulate intracellular levels of acyl-CoAs, free fatty acids and CoASH.

## Reactions catalysed
Stearoyl-CoA + Water => Hydrogen Ion + Coenzyme A + Stearic acid